KRT28: pathway-derived functional interactions
Reactome functional interaction network. Organism: Homo sapiens.

KRT28 is functionally linked, without direction, to [same complex, shared input] KRT1, KRT2, KRT3, KRT4, KRT5, KRT6A, KRT6B, KRT6C, KRT7, KRT71, KRT72, KRT73, KRT74, KRT75, KRT76, KRT77, KRT78, KRT79, KRT8, KRT80, KRT81, KRT82, KRT83, KRT84, KRT85, KRT86.